rizatriptan
Rattus norvegicus, Comparative Toxicogenomics Database, MeSH C093622

Rizatriptan results in decreased expression of mRNA:
- Calca (PMID 14715155)

Interactions in context:
- rizatriptan inhibits the reaction [Nitroglycerin results in increased expression of FOS mRNA] (PMID 36924863)
- rizatriptan inhibits the reaction [Nitroglycerin results in increased expression of IL1B protein] (PMID 36924863)
- rizatriptan inhibits the reaction [Nitroglycerin results in increased expression of and results in increased phosphorylation of RELA protein] (PMID 36924863)
- rizatriptan inhibits the reaction [Nitroglycerin results in increased expression of RELA mRNA] (PMID 36924863)

Effects on cell and tissue processes:
- rizatriptan inhibits the reaction [[Nitroglycerin affects serotonin metabolic process] which results in decreased abundance of Serotonin], in Serum (PMID 36924863)
